Fluorobenzene (cpd08133) in ModelSEED biochemistry

formula C6H5F, charge 0, mass 96.0; SMILES Fc1ccccc1; InChIKey PYLWMHQQBFSUBP-UHFFFAOYSA-N

KEGG C11272; MetaCyc CPD-8871

Consumed in:
- NADH + O2 + H+ + Fluorobenzene => NAD + 4-Fluorocyclohexadiene-cis,cis-1,2-diol (rxn07892, EC 1.14.12.-)
- NADH + O2 + H+ + Fluorobenzene => NAD + 1-Fluorocyclohexadiene-cis,cis-1,2-diol (rxn07893, EC 1.14.12.-)
- NADH + O2 + H+ + Fluorobenzene => H2O + NAD + 4-Fluorophenol (rxn44806)